beta-D-Man-(1->4)-beta-D-Glc-(1<->1)-ceramide + UDP-N-acetyl-alpha-D-glucosamine = a beta-D-GlcNAc-(1->3)-beta-D-Man-(1->4)-beta-D-Glc-(1<->1)-ceramide + UDP + H(+)
Rhea reaction RHEA:85951

Participants:
- beta-D-Man-(1->4)-beta-D-Glc-(1<->1)-ceramide [Manβ1-4Glc-ceramide]: CHEBI:234614; formula C16H27NO13R2, charge 0; SMILES *C(=O)N[C@@H](CO[C@@H]1O[C@H](CO)[C@@H](O[C@@H]2O[C@H](CO)[C@@H](O)[C@H](O)[C@@H]2O)[C@H](O)[C@H]1O)[C@@H](*)O
- UDP-N-acetyl-alpha-D-glucosamine [UDP-N-acetyl-α-D-glucosamine(2−)]: CHEBI:57705; formula C17H25N3O17P2, charge -2; SMILES CC(=O)N[C@H]1[C@@H](OP(=O)([O-])OP(=O)([O-])OC[C@H]2O[C@@H](n3ccc(=O)[nH]c3=O)[C@H](O)[C@@H]2O)O[C@H](CO)[C@@H](O)[C@@H]1O
- a beta-D-GlcNAc-(1->3)-beta-D-Man-(1->4)-beta-D-Glc-(1<->1)-ceramide [GlcNAcbeta1-3Manbeta1-4Glc-ceramide]: CHEBI:235335; formula C24H40N2O18R2, charge 0; SMILES *C(=O)N[C@@H](CO[C@@H]1O[C@H](CO)[C@@H](O[C@@H]2O[C@H](CO)[C@@H](O)[C@H](O[C@@H]3O[C@H](CO)[C@@H](O)[C@H](O)[C@H]3NC(C)=O)[C@@H]2O)[C@H](O)[C@H]1O)[C@@H](*)O
- UDP [UDP(3−)]: CHEBI:58223; formula C9H11N2O12P2, charge -3; SMILES O=c1ccn([C@@H]2O[C@H](COP(=O)([O-])OP(=O)([O-])[O-])[C@@H](O)[C@H]2O)c(=O)[nH]1
- H(+) [hydron]: CHEBI:15378; formula H, charge 1; SMILES [H+]
Reaction SMILES (left to right): *C(=O)N[C@@H](CO[C@@H]1O[C@H](CO)[C@@H](O[C@@H]2O[C@H](CO)[C@@H](O)[C@H](O)[C@@H]2O)[C@H](O)[C@H]1O)[C@@H](*)O.CC(=O)N[C@H]1[C@@H](OP(=O)([O-])OP(=O)([O-])OC[C@H]2O[C@@H](N3C=CC(=O)NC3=O)[C@H](O)[C@@H]2O)O[C@H](CO)[C@@H](O)[C@@H]1O>>*C(=O)N[C@@H](CO[C@@H]1O[C@H](CO)[C@@H](O[C@@H]2O[C@H](CO)[C@@H](O)[C@H](O[C@@H]3O[C@H](CO)[C@@H](O)[C@H](O)[C@H]3NC(C)=O)[C@@H]2O)[C@H](O)[C@H]1O)[C@@H](*)O.O=C1C=CN([C@@H]2O[C@H](COP(=O)([O-])OP(=O)([O-])[O-])[C@@H](O)[C@H]2O)C(=O)N1.[H+]
Status: approved, chemically balanced.

Enzymes curated in Swiss-Prot (1 proteins, 1 organisms):
- Drosophila melanogaster (Fruit fly): brn, Beta-1,4-mannosylglycolipid beta-1,3-N-acetylglucosaminyltransferase brn (Q24157; physiological direction left-to-right; experimental; PMID:12130631, PMID:12130651)

Literature: PMID:12130631, PMID:12130651
